dichloro((2Z)-2-((4-oxo-4H-1-benzopyran-3-yl)methylene)hydrazinecarbothioamide copper complex
Homo sapiens, Comparative Toxicogenomics Database, MeSH C000716527

Effects on cell and tissue processes:
- dichloro((2Z)-2-((4-oxo-4H-1-benzopyran-3-yl)methylene)hydrazinecarbothioamide copper complex promotes the reaction [sodium arsenate results in increased autophagy], in Hep G2 Cells (PMID 36513130)
